RHEA:46884: acetylgalactosaminyl-O-glycosyl-glycoprotein beta-1,3-N-acetylglucosaminyltransferase

Enzyme classification: EC 2.4.1.147, acetylgalactosaminyl-O-glycosyl-glycoprotein beta-1,3-N-acetylglucosaminyltransferase
Equation: a 3-O-[N-acetyl-alpha-D-galactosaminyl]-L-seryl-[protein] + UDP-N-acetyl-alpha-D-glucosamine = 3-O-[N-acetyl-beta-D-glucosaminyl-(1->3)-N-acetyl-alpha-D-galactosaminyl]-L-seryl-[protein] + UDP + H(+)
Left side:
- a 3-O-[N-acetyl-alpha-D-galactosaminyl]-L-seryl-[protein]: GENERIC:12788; reactive part a 3-O-[N-acetyl-alpha-D-galactosaminyl]-L-serine residue (CHEBI:53604)
- UDP-N-acetyl-alpha-D-glucosamine [UDP-N-acetyl-α-D-glucosamine(2−)]: CHEBI:57705; formula C17H25N3O17P2, charge -2; SMILES CC(=O)N[C@H]1[C@@H](OP(=O)([O-])OP(=O)([O-])OC[C@H]2O[C@@H](n3ccc(=O)[nH]c3=O)[C@H](O)[C@@H]2O)O[C@H](CO)[C@@H](O)[C@@H]1O
Right side:
- 3-O-[N-acetyl-beta-D-glucosaminyl-(1->3)-N-acetyl-alpha-D-galactosaminyl]-L-seryl-[protein]: GENERIC:11691; reactive part N-acetyl-beta-D-glucosaminyl-(1->3)-N-acetyl-alpha-D-galactosaminyl-L-serine residue (CHEBI:87079)
- UDP [UDP(3−)]: CHEBI:58223; formula C9H11N2O12P2, charge -3; SMILES O=c1ccn([C@@H]2O[C@H](COP(=O)([O-])OP(=O)([O-])[O-])[C@@H](O)[C@H]2O)c(=O)[nH]1
- H(+) [hydron]: CHEBI:15378; formula H, charge 1; SMILES [H+]
Reaction SMILES (left to right): *N[C@@H](CO[C@H]1O[C@H](CO)[C@H](O)[C@H](O)[C@H]1NC(C)=O)C(*)=O.CC(=O)N[C@H]1[C@@H](OP(=O)([O-])OP(=O)([O-])OC[C@H]2O[C@@H](N3C=CC(=O)NC3=O)[C@H](O)[C@@H]2O)O[C@H](CO)[C@@H](O)[C@@H]1O>>*N[C@@H](CO[C@H]1O[C@H](CO)[C@H](O)[C@H](O[C@@H]2O[C@H](CO)[C@@H](O)[C@H](O)[C@H]2NC(C)=O)[C@H]1NC(C)=O)C(*)=O.O=C1C=CN([C@@H]2O[C@H](COP(=O)([O-])OP(=O)([O-])[O-])[C@@H](O)[C@H]2O)C(=O)N1.[H+]
Status: approved, chemically balanced.
Gene Ontology function: GO:0047224 acetylgalactosaminyl-O-glycosyl-glycoprotein beta-1,3-N-acetylglucosaminyltransferase activity
Cross-references: MetaCyc 2.4.1.147-RXN; KEGG R05909

Enzymes curated in Swiss-Prot (2 proteins, 2 organisms):
- Homo sapiens (Human): B3GNT6, Acetylgalactosaminyl-O-glycosyl-glycoprotein beta-1,3-N-acetylglucosaminyltransferase (Q6ZMB0; experimental; PMID:7655172)
- Mus musculus (Mouse): B3gnt6, Acetylgalactosaminyl-O-glycosyl-glycoprotein beta-1,3-N-acetylglucosaminyltransferase (Q3USF0; by similarity)

Literature: PMID:3160388, PMID:6226356, PMID:7655172
